Candidate Homo sapiens genes, from OCR of the figure and alias matching: PRKACG, STAMBP, PRKACB, PRKAR1A, PRKACA, PRKAR1B, KIT, TNFSF14, KITLG, POMC, PRKAR2A, TP53, PRKAR2B

Caption: Skin pigmentation in response to UV light. When UV light causes damage to the DNA within keratinocytes, tumor protein 53 (p53) transcription is increased within the cell. p53 then acts as a transcription factor for the gene proopiomelanocortin (POMC) within keratinocytes, increasing its transcription and hence, protein expression. POMC is then proteolytically cleaved to its products: adrenocorticotropic hormone (ACTH) or α-MSH, and these molecules get secreted from the keratinocytes. These signaling molecules bind to the g-protein coupled receptor on melanocyte membranes called the MC1R. The binding of ACTH or α-MSH to MC1R then activates the secondary messengers of MC1R, specifically adenylcyclase, which converts adenosine triphosphate to cyclic adenosine monophosphate. cAMP can then activate protein kinase A (PKA) by binding to its catalytic region. PKA goes on to phosphorylate cAMP response element binding protein (CREB). Phosphorylated CREB can then bind to the promoter region in the microphthalmia transcription factor (MiTF) gene and increase its transcription. Damaged keratinocytes also signal to melanocytes through a secondary mechanism. Stem cell factor gets secreted and binds to a receptor tyrosine kinase on melanocyte membranes, the stem cell growth factor receptor. The binding of the ligand to the receptor dimerizes and activates the receptor, and this dimerization activates the mitogen-activated protein (MAP) kinase pathway within melanocytes. These MAP kinases ultimately go on to phosphorylate the MiTF that was transcribed in the initial mechanism. p-MiTF can then bind to the M-Box promoter region of the 3 genes that are essential to produce eu-melanin, specifically, tyrosinase (TYR), tyrosinase-related protein 1 (TYRP1), and TYRP2, also referred to as dopachrome tautomerase. Tyrosinase is the rate-limiting enzyme for melanogenesis during the conversion of tyrosine to eu-melanin. Once eu-melanin is produced, it is then packaged into lysosome-like organelles called melanosomes, and melanosomes are transferred back to keratinocytes through the protease-activated receptor. The newly synthesized melanin then acts as protection for DNA within keratinocytes by absorbing the UV light that would otherwise cause damage to the DNA.
Paper: Treatment Strategies for Hypopigmentation in the Context of Burn Hypertrophic Scars. Bonnie C. Carney, et al. Plast Reconstr Surg Glob Open. 2018 Jan;6(1):e1642. PMC5811298, F2
Pathway figure: Skin pigmentation in response to UV light
